Reaction: NADPH + Coniferyl acetate <-> NADP+ + Acetate + Isoeugenol (SABIO-RK)

Petunia hybrida: Oxidoreductases (EC 1), IGS1 (Q15GI3). Source: Eugenol and isoeugenol, characteristic aromatic constituents of spices, are biosynthesized via reduction of a coniferyl alcohol ester (PMID 16782809).
  NADPH + Coniferyl acetate => Acetate + Isoeugenol + NADP+; tissue flower; recombinant; pH 6.5, 28 °C; concentration(Coniferyl acetate) 0.001 M, Km(Coniferyl acetate) 0.0016 M, concentration(unknown compound) 0.01 mg/ml, kcat 0.3 s^-1, Km(NADPH) 7.3e-05 M, concentration(NADPH) 0.001 M, Vmax 7.1e-06 mol s^-1 g^-1, kcat/Km(Coniferyl acetate) 160 M^-1 s^-1